Lipoprotein biosynthesis (N-acyl transfer) in Borreliella burgdorferi (strain ATCC 35210 / DSM 4680 / CIP 102532 / B31) (Borrelia burgdorferi)

Class: Protein modification

Member: Apolipoprotein N-acyltransferase, gene lnt (BB_0237), UniProt O51253, EC 2.3.1.269
  N-terminal S-1,2-diacyl-sn-glyceryl-L-cysteinyl-[lipoprotein] + a glycerophospholipid = N-acyl-S-1,2-diacyl-sn-glyceryl-L-cysteinyl-[lipoprotein] + a 2-acyl-sn-glycero-3-phospholipid + H(+) [RHEA:48228]
  Location: Cell inner membrane; Multi-pass membrane protein
  Function: Catalyzes the phospholipid dependent N-acylation of the N-terminal cysteine of apolipoprotein, the last step in lipoprotein maturation.
  Evidence for the pathway: by sequence model
